Regulon: Cobalamin regulon
Organism: Clostridium bartlettii DSM 16795
Source: RegPrecise 3
Regulator type: RNA regulatory element
Size: 36 genes in 4 operons
Method: comparative genomics reconstruction; positions are relative to the first gene's start codon
Biological process: Cobalamin biosynthesis
Effector: Adenosylcobalamin
Regulator family: RF00174
Regulog: Cobalamin - Clostridiaceae

Regulated operons:
- CLOBAR_00570-dppB-dppC-dppA-dppD-dppD. Element: AAAAATAAGTAGTTA... at -320 (score 94.4). Genes: CLOBAR_00570: hypothetical protein; dppB (CLOBAR_00569): hypothetical protein; dppC (CLOBAR_00568): hypothetical protein; dppA (CLOBAR_00567): hypothetical protein; dppD (CLOBAR_00566): hypothetical protein; dppD (CLOBAR_00565): hypothetical protein.
- cbiM-cbiN-cbiQ-cbiO. Element: AGATGAAATGTATAT... at -386 (score 114.7). Genes: cbiM (CLOBAR_01388): Substrate-specific component CbiM of cobalt ECF transporter; cbiN (CLOBAR_01387): Additional substrate-specific component CbiN of cobalt ECF transporter; cbiQ (CLOBAR_01386): Transmembrane component CbiQ of energizing module of cobalt ECF transporter; cbiO (CLOBAR_01385): ATPase component CbiO of energizing module of cobalt ECF transporter.
- cbiP-cbiA-cbiB-cobD-pduX-cbiC-cbiD-cbiE-cbiT-cbiF-cbiG-cbiH-cbiJ-cbiK-cbiL-hemC-cobA-hemD-hemB-sstT-sstT-cysG3. Element: AGGGAAAAAGGTACA... at -274 (score 71.8). Genes: cbiP (CLOBAR_01422): Cobyric acid synthase; cbiA (CLOBAR_01421): Cobyrinic acid A,C-diamide synthase; cbiB (CLOBAR_01420): Adenosylcobinamide-phosphate synthase; cobD (CLOBAR_01419): L-threonine 3-O-phosphate decarboxylase (EC 4.1.1.81); pduX (CLOBAR_01418): Threonine kinase in B12 biosynthesis; cbiC (CLOBAR_01417): Cobalt-precorrin-8x methylmutase (EC 5.4.1.2); cbiD (CLOBAR_01416): Cobalt-precorrin-6 synthase, anaerobic; cbiE (CLOBAR_01415): Cobalt-precorrin-6y C5-methyltransferase (EC 2.1.1.-); cbiT (CLOBAR_01414): Cobalt-precorrin-6y C15-methyltransferase [decarboxylating] (EC 2.1.1.-); cbiF (CLOBAR_01413): Cobalt-precorrin-4 C11-methyltransferase (EC 2.1.1.133); cbiG (CLOBAR_01412): Cobalamin biosynthesis protein CbiG; cbiH (CLOBAR_01411): Cobalt-precorrin-3b C17-methyltransferase; cbiJ (CLOBAR_01410): Cobalt-precorrin-6x reductase (EC 1.3.1.54); cbiK (CLOBAR_01409): Sirohydrochlorin cobaltochelatase CbiK (EC 4.99.1.3); cbiL (CLOBAR_01408): Cobalt-precorrin-2 C20-methyltransferase (EC 2.1.1.130); hemC (CLOBAR_01407): Porphobilinogen deaminase (EC 2.5.1.61); cobA-hemD (CLOBAR_01406): Uroporphyrinogen-III methyltransferase (EC 2.1.1.107) / Uroporphyrinogen-III synthase (EC 4.2.1.75); hemB (CLOBAR_01405): Porphobilinogen synthase (EC 4.2.1.24); sstT (CLOBAR_01404): hypothetical protein; sstT (CLOBAR_01403): hypothetical protein; cysG3 (CLOBAR_01402): Siroheme synthase / Precorrin-2 oxidase (EC 1.3.1.76).
- dppB-dppC-dppA-dppD-dppD. Element: TGAATTGAATATTGT... at -480 (score 108.2). Genes: dppB (CLOBAR_00841): inner membrane ABC transporter permease protein YddR; dppC (CLOBAR_00840): inner membrane ABC transporter permease protein YddQ; dppA (CLOBAR_00839): putative ABC-type dipeptide/nickel transport system, periplasmic component; dppD (CLOBAR_00838): oligopeptide transport ATP-binding protein AppD; dppD (CLOBAR_00837): oligopeptide transport ATP-binding protein AppD.
